microtubule-associated protein 11
KEGG ortholog K24261
Symbol: MAP11

## Diseases
  Primary microcephaly (H00269)

## Functional classification
  KEGG Orthology (KO) > Brite Hierarchies > Protein families: signaling and cellular processes > Cytoskeleton proteins
  Cytoskeleton proteins > Eukaryotic cytoskeleton proteins > Microtubules > Tubulin-binding proteins > Microtubule-associated proteins (MAPs)

## Genes in model organisms
  Homo sapiens (human): TRAPPC14
  Mus musculus (house mouse): Trappc14
  Rattus norvegicus (rat): Trappc14
  Danio rerio (zebrafish): trappc14

## References
  Perez Y et al. Mutations in the microtubule-associated protein MAP11 (C7orf43) cause microcephaly in humans and zebrafish. Brain 142:574-585 (2019) PMID:30715179
